Receptor: CRABP2+RARA
Organism: Homo sapiens

Ligands in cell-cell communication lists:
ALDH1A1 (Aldehyde dehydrogenase 1A1): listed by OmniPath ligrecextra
ALDH1A2 (Retinal dehydrogenase 2): listed by OmniPath ligrecextra
ALDH1A3 (Retinaldehyde dehydrogenase 3): listed by OmniPath ligrecextra